Organism: Arabidopsis thaliana
Source: AraCyc 15.0

Reaction steps:
1. chorismate => isochorismate (EC 5.4.4.2)
   enzyme: isochorismate synthase, encoded by ICS1 (AT1G74710.2); evidence: experimental, PMID 11734859. Note: It was shown that salicylic acid in mutant Arabidopsis plants is catalyzed via isochorismate and that the gene involved encodes an isochorismate synthase (ICS) [PMID 11734859].
   enzyme: isochorismate synthase, encoded by ICS2 (AT1G18870.1); evidence: computational, experimental, PMID 18451262, 11734859
2. isochorismate => salicylate + pyruvate (EC 4.2.99.21)
   no enzyme is linked to this step in the database

Genes (2): EDS16, ICS2

The pathway described above is: salicylate biosynthesis I

Identifier: PWY-6406
Synonyms: salicylic acid biosynthesis
Pathway class: Salicylate Biosynthesis
Linked pathways: salicylate -> volatile benzenoid biosynthesis I (ester formation)
Evidence: experimental
References: PMID 18451262, 11734859

Summary:
Salicylate is an aromatic compound that is is common throughout the plant kingdom and is also found in some bacteria.

Several bacterial genera utilize salicylate as a building block for low-molecular-weight organic Fe3+ chelators (siderophores), such as yersiniabactin in Yersinia pestis and Yersinia enterocolitica, pyochelin in Pseudomonas aeruginosa, and mycobactin in Mycobacterium tuberculosis. In bacteria salicylate is derived from chorismate in two steps, via isochorismate, as described in this pathway.

Salicylate is also important in plants, where it induces flowering and is involved in resistance against pathogen infection through the systematic acquired resistance mechanism [PMID 15283665, 12873532]. While plants can make salicylate in more than one pathway (see salicylate biosynthesis II), genetic studies in Arabidopsis have shown that the bulk of salicylate is produced from chorismate [PMID 11734859].
